Caption: A review of the current understanding of chloroplastic phosphoenolpyruvate (PEP) synthesis associated with pyruvate formation and specific transporters that mediate the transport of intermediates through the plastid membrane. The primary products of photosynthesis, triose phosphates, are exported via the triose phosphate/phosphate translocator (TPT), or metabolized in chloroplasts. The PEP, can be imported via PEP/phosphate translocator (PPT), or synthetized by plastidic enolase (2) or, to a lesser extent, by the pyruvate, orthophosphate dikinase (4) enzyme. PEP in the chloroplasts can enter the shikimic acid pathway or, after pyruvate (Pyr) formation, enter the MEP pathway. There are several possible sources for Pyr inside the chloroplasts: 1) export of cytosolic PEP through a PEP/phosphate translocator (PPT) [] and its conversion to pyruvate via glycolysis involving phosphoglycerate mutase (PGL) and enolase (ENO) []; 2) synthesis from PEP by pyruvate kinase (PK) []; 3) via NADP-dependent malate dehydrogenase within chloroplast [,]; or 4) import from the cytosol via plastid Na+-coupled pyruvate transporter (PyT) []. The malate can be transported across the plastid inner envelope membrane through the so-called malate valve (or malate shunt) facilitated by 2-oxoglutarate (2-OG)-malate transporter (OMT) or via plastidial dicarboxylate transporter (DCT), which acts as an antiporter exchanging malate against glutamate (Glu) and aspartate (Asp) [,,]. The product of starch and sucrose degradation, glucose 6-phosphate (G6P), is imported into the chloroplast by a hexose translocator (GPT). This specific metabolite is considered to be a positive allosteric effector of the PEP carboxylase enzyme (6). The figure shows a possible traffic of 2-C-methyl-D-erythritol 2,4-cyclodiphosphate (ME-cDP) from plastid into cytosol and its transfer to the nucleus. In addition, pentose intermediates, D-xylulose and 1-deoxy-D-xylulose (DX), can be phosphorylated to and/or subsequently translocated into the MEP pathway from xylulose 5-phosphate (XPT) carrier. Metabolites: DXP, 1-Deoxy-D xylulose 5-phosphate; XU5P, xylulose 5-phosphate. Enzymes numbering: phosphoglycerate mutase (1); enolase (2); pyruvate kinase (3); pyruvate orthophosphate dikinase (4); NADP-malate dehydrogenase (5); PEP carboxylase (6); xylulose kinase (7). The questions marks indicate steps for which the enzymes involved in isoprenoid metabolism or transport activities (red circles) remain to be elucidated.
Paper: Alternative Carbon Sources for Isoprene Emission. Vinícius Fernandes de Souza, et al. Trends Plant Sci. 2018 Dec;23(12):1081-1101. PMC6354897, F2
Pathway figure: A review of the current understanding of chloroplastic phosphoenolpyruvate (PEP) synthesis associated with pyruvate formation and specific transporters that mediate the transport of intermediates through the plastid membrane
